# The Plasmodium Translocon of Exported proteins (PTEX) Family (TC 3.A.26)

Transporter Classification Database family. Class 3: Primary Active Transporters; subclass 3.A: P-P-bond-hydrolysis-driven transporters. Superfamily: ATP-dependent Clp Protease (Clp) Superfamily. 1 transport systems.

3.A.26.1.1  The Plasmodium Translocon of Exported proteins (PTEX) complex included Exp2 (283 aas; one N-terminal TMS plus 8 putative TM β-strands), Clp protease and ATPase (ClpB2), and translocon components, PTEX150 (993 aas with one N-terminal TMS and as many as 22 TM putative β-strands), pTEX88 (777 aas with one or two N-terminal α-helical TMSs and as many as 30 TM β-strands, and thioredoxin-2 (Trx2; 157 aas, one N-terminal TMS). ClpB2 is an ATP-dependent protein unfoldase and chaparone that may energize substrate protein unfolding and export; it is not clear if the Clp protease is involved. 3-d structures are known for some components (AhYoung et al. 2015). It has been suggested that the Exp-2 protein serves as the channel for export (Mesén-Ramírez et al. 2016), and this has been demonstrated (Hakamada et al. 2016). EXP2 formed pores in bilayer lipid membranes with an inner diameter of approximately 3.5 nm. The pore consists of 10-12 EXP2 subunits (Hakamada et al. 2017), and the N-terminus of EXP2 plays a role in pore formation (Sanders et al. 2018). An additional component of the complex may be Pf113 (Miyazaki et al. 2021). EXP2, the transmembrane protein of a translocon from malaria parasites has pore-forming properties in the lipid bilayer and forms a nanopore with a diameter of 2.5 nm assembled from 7 monomers. Using the EXP2 nanopore allowed detection of poly-L-lysine (PLL) at a single-molecule level. The EXP2 nanopore has sufficient resolution to distinguish the difference in molecular weight between two individual PLL, long PLL (MW: 30,000-70,000) and short PLL (MW: 10,000) and thus functions as a peptide-detectable nanopore (Miyagi et al. 2021). Many proteins interacting with SBP1 have been identified, two of which are promising membrane-associated proteins identified as pre-export interactors, and one of these possesses a predicted translocon domain that could facilitate the export of membrane proteins (Anaguano et al. 2023). Another P. falciparum protein, glidosome-associated protein-50 (Q8I2X3; 396 aas and 4 TMSs in a 1 (N-terminal) + 2 or 3 (residues 160 - 250) + 1 (C-terminal) is a component of the glideosome complex and could be involved in protein secretion) (Jones et al. 2009).
Example: PTEX complex of Plasmodium falciparum ClpB2 ATPase Exp2 PTEX150 PTEX88 Hsp101 (Clp protease subunit) Thioredoxin-2 (Trx2) Pf113
Substrates: protein polypeptide chain
Proteins: O61141 - Exp-2 protein - Plasmodium falciparum - 1 TMS; Q8ILA1 - Translocon component PTEX150 - Plasmodium falciparum (isolate 3D7) - 1 TMS; ClpC (Q8IM28) - ATP-dependent CLP protease, putative - Plasmodium falciparum (isolate 3D7); TRX2 (Q8IDP4) - Thioredoxin 2 - Plasmodium falciparum (isolate 3D7) - 1 TMS; PTEX88 (Q8IIU7) - Conserved Plasmodium protein - Plasmodium falciparum (isolate 3D7) - 2 TMS; O97252 - ATP-dependent Clp protease proteolytic subunit - Plasmodium falciparum (isolate 3D7); ACR09898 - ACR09898.1 surface protein, partial - Plasmodium falciparum
Structures: 2F6I, 3UL3, 4O32, 6E10, 6E11